Organism: Homo sapiens

Ligands in cell-cell communication lists:
1. RTN4 (Reticulon-4): listed by Baccin 2019 (via LIANA), CellTalkDB, ConnectomeDB2025, EMBRACE (via LIANA), HPMR (via LIANA), LIANA consensus, LRdb, NicheNet v1, NicheNet v2, OmniPath ligrecextra, Ramilowski 2015, connectomeDB2020, iTALK; plasma membrane ligand; literature supported; stimulation; PMID 11201742, 15694322
2. OMG (Oligodendrocyte-myelin glycoprotein): listed by CellTalkDB, ConnectomeDB2025, EMBRACE (via LIANA), LIANA consensus, LRdb, NicheNet v1, NicheNet v2, OmniPath ligrecextra, Ramilowski 2015, connectomeDB2020, iTALK; plasma membrane ligand; inferred from the human pair; literature supported; predicted; PMID 12068310, 12839991
3. ADGRB1 (Adhesion G protein-coupled receptor B1): listed by ConnectomeDB2025, LIANA consensus, NicheNet v2, connectomeDB2020; plasma membrane ligand; PMID 30477585
4. LGI1 (Leucine-rich glioma-inactivated protein 1): listed by LIANA consensus, NicheNet v2, connectomeDB2020; secreted ligand; PMID 20463223
5. MAG (Myelin-associated glycoprotein): listed by ConnectomeDB2025, NicheNet v1; predicted; PMID 12160746, 15673660
6. RTN2 (Reticulon-2): listed by ConnectomeDB2025; inferred from the human pair; PMID 17189258
7. RTN3 (Reticulon-3): listed by ConnectomeDB2025; inferred from the human pair; PMID 17189258

Receptor: RTN4R
Protein name: Reticulon-4 receptor